chitin derivatives degradation

Organisms with evidence: Escherichia coli K-12, Vibrio furnissii, Giardia duodenalis, Aedes aegypti, Saccharomyces cerevisiae, Homo sapiens, Escherichia coli str. K-12 substr. MG1655, Bacteroides fragilis, Vibrio cholerae non-O1, Streptococcus sanguinis, Vibrio cholerae O1 biovar El Tor str. N16961, Thermococcus kodakarensis KOD1
Source: MetaCyc
The source copy stores no step order; order and directions below are inferred from shared metabolites.

Identifier: PWY-6906
Pathway class: Chitin Degradation
Expected taxonomic range: Vibrionaceae

Steps:
1. N,N'-diacetylchitobiose [out] => N,N'-diacetylchitobiose (TRANS-RXN0-445)
   enzyme: chitobiose transport [Escherichia coli], encoded by chiP (b0681)
   enzyme: transport of N,N'-diacetyl-chitobiose, gene not recorded (protein N,N'-diacetyl-chitobiose transporter)
2. N,N'-diacetylchitobiose + phosphate <=> N-acetyl-α-D-glucosamine 1-phosphate + N-acetyl-D-glucosamine (EC 2.4.1.280; RXN-12627)
   enzyme: N,N'-diacetylchitobiose phosphorylase [Vibrio furnissii], encoded by chbP (Q9F8X1); located in cytosol
3. N-acetyl-α-D-glucosamine 1-phosphate <=> N-acetyl-D-glucosamine 6-phosphate (EC 5.4.2.3; PHOSACETYLGLUCOSAMINEMUT-RXN)
   enzyme: phosphoacetylglucosamine mutase [Giardia intestinalis], encoded by AGM (Q868I7); cofactors: Mg2+; activated by N-acetyl-D-glucosamine 1,6-bisphosphate; located in cytosol
   enzyme: phosphoacetylglucosamine mutase [Aedes aegypti], encoded by Pagm (Q58I85)
   enzyme: N-acetylglucosamine-phosphate mutase [Saccharomyces cerevisiae], encoded by PCM1 (YEL058W)
   enzyme: phosphoacetylglucosamine mutase [Homo sapiens], encoded by PGM3 (O95394); activated by α-glucose 1,6-bisphosphate
4. N-acetyl-D-glucosamine + ATP => N-acetyl-D-glucosamine 6-phosphate + H+ + ADP (EC 2.7.1.59; N-ACETYLGLUCOSAMINE-KINASE-RXN)
   enzyme: N-acetyl-D-glucosamine kinase [Escherichia coli], encoded by nagK (b1119); inhibited by ADP; located in cytosol
   enzyme: N-acetylglucosamine kinase [Bacteroides fragilis], encoded by rokA (Q5GBH5)
   enzyme: N-acetylglucosamine kinase, gene not recorded
   follows step 2
5. N-acetyl-D-glucosamine 6-phosphate + H2O => D-glucosamine 6-phosphate + acetate (EC 3.5.1.25; NAG6PDEACET-RXN)
   enzyme: N-acetylglucosamine-6-phosphate deacetylase [Escherichia coli], encoded by nagA (b0677); cofactors: Zn2+; inhibited by acetate (competitive), D-glucosamine 6-phosphate (noncompetitive), β-D-fructofuranose 6-phosphate; located in cytosol
   enzyme: N-acetylglucosamine-6-phosphate deacetylase [Vibrio cholerae], encoded by nagA (VC_0994); activated by Co2+; inhibited by Cu2+, EDTA, p-chloromercuribenzoate, N-ethylmaleimide
   enzyme: N-acetylglucosamine-6-phosphate deacetylase [Streptococcus sanguinis], encoded by nagA (A3CQ16)
   follows step 3
6. chitobiose 6'-phosphate + H2O => D-glucosamine + D-glucosamine 6-phosphate (EC 3.2.1.-; RXN-12629)
   enzyme: chitobiase, gene not recorded
7. D-glucosamine + ATP => D-glucosamine 6-phosphate + ADP + H+ (EC 2.7.1.8; GLUCOSAMINE-KINASE-RXN)
   enzyme: glucosamine kinase [Vibrio cholerae], encoded by gspK (VC_0614); cofactors: Mg2+
   enzyme: glucosamine kinase [Escherichia coli], encoded by glk (b2388); located in cytosol
8. D-glucosamine 6-phosphate + H2O <=> β-D-fructofuranose 6-phosphate + ammonium (EC 3.5.99.6; GLUCOSAMINE-6-P-DEAMIN-RXN)
   enzyme: glucosamine-6-phosphate deaminase [Escherichia coli], encoded by nagB (b0678); activated by N-acetyl-D-glucosamine 6-phosphate (allosteric), URIDYLYL-PII (allosteric), putative N-acetylmannosamine-6-phosphate epimerase (allosteric), PTSH-MONOMER (allosteric); inhibited by 2-deoxy-2-amino glucitol-6-phosphate (competitive); located in cytosol
   enzyme: glucosamine-6-phosphate deaminase [Streptococcus sanguinis], encoded by nagB (SSA_0746)
   enzyme: glucosamine-6-phosphate deaminase [Thermococcus kodakarensis], encoded by glmD (TK1755)
   enzyme: glucosamine 6-phosphate isomerase [Giardia intestinalis], encoded by GPI1 (O97439); inhibited by 2-deoxy-2-amino glucitol-6-phosphate (competitive), N-ethylmaleimide, iodoacetamide; located in cytosol
   follows step 5, 6

Genes (14): chiP, chbP, AGM, Pagm, PCM1, PGM3, nagK, rokA, nagA, gspK, glk, nagB, glmD, GPI1
